Compound: (2S)-Lactyl-2-diphospho-5'-guanosine
KEGG compound C19155

[Properties]
  Formula: C13H19N5O13P2
  Exact mass: 515.0455
  Mol weight: 515.26

[Reactions]
  (2S)-2-Phospholactate + GTP <=> (2S)-Lactyl-2-diphospho-5'-guanosine + Diphosphate (R09397, EC 2.7.7.68)
  7,8-Didemethyl-8-hydroxy-5-deazariboflavin + (2S)-Lactyl-2-diphospho-5'-guanosine <=> Coenzyme F420-0 + GMP (R09398, EC 2.7.8.28)

[Pathways]
  Methane metabolism (map00680)
  Metabolic pathways (map01100)
  Microbial metabolism in diverse environments (map01120)
  Biosynthesis of cofactors (map01240)

[Modules]
  F420 biosynthesis, archaea (M00378)

[Cross-references]
  PubChem: 124489827
  ChEBI: 59436
